Reaction: Diacylglycerol(plasmodium,C18:2,C18:2) (MNXM1092781) + ATP (MNXM3) = Phosphatidic acid(plasmodium,C18:2,C18:2) (MNXM1093606) + ADP (MNXM40333)
Not balanced or not checked.
Compounds:
- Diacylglycerol(plasmodium,C18:2,C18:2) (MNXM1092781; biggM:dag_pf_18_2_18_2)
- ATP (MNXM3; chebi:30616), C10H12N5O13P3, charge -4, SMILES NC1=NC=NC2=C1N=CN2[C@@H]1O[C@H](COP(=O)([O-])OP(=O)([O-])OP(=O)([O-])[O-])[C@@H](O)[C@H]1O
- Phosphatidic acid(plasmodium,C18:2,C18:2) (MNXM1093606; biggM:pa_pf_18_2_18_2)
- ADP (MNXM40333; chebi:456216), C10H12N5O10P2, charge -3, SMILES NC1=NC=NC2=C1N=CN2[C@@H]1O[C@H](COP(=O)([O-])OP(=O)([O-])[O-])[C@@H](O)[C@H]1O

The same reaction in each source database:
- BiGG: ADP C10H12N5O10P2 + H+ + Phosphatidic acid(plasmodium,C18:2,C18:2) = ATP C10H12N5O13P3 + Diacylglycerol(plasmodium,C18:2,C18:2)

Names: Diacylglycerol Kinase(C18:2,C18:2)

Source identifiers: BiGG DAGK_18_2_18_2
MetaNetX MNXR155577
